Text mining of the figure suggests these Homo sapiens genes: NOS1, NOS2, NOS3, IDO1, SLC6A3, SLC18A2

Caption: Crosstalk between the immune and dopaminergic systems. A pro-inflammatory state is triggered by cytokines produced by microglia or entering the central nervous system (CNS) from the peripheral circulation (a). Cytokine-actions with increased oxidative stress through formation of ROS may reduce part of the BH4 pool, resulting in less availability of BH4 for dopamine synthesis (b). BH4 availability is further reduced when cytokines activate NOS, demanding BH4 as co-factor in production of NO, further adding to oxidative stress (c). To the right in the figure, the “neurotoxic” and cytokine-induced branch of kynurenine pathway is presented, which occurs in microglia (d). The KP-metabolite quinolinic acid has neurotoxic properties and adds to oxidative stress. Lastly, available dopamine in pre-synaptic clefts is further reduced as cytokines both decrease VMAT2’s packaging of dopamine into vesicles for release, and increase DAT expression and function for re-uptake (e) []. Abbreviations: nitric oxide synthase (NOS), nitric oxide (NO), reactive oxygen species (ROS), tetrahydrobiopterin (BH4), indoleamine 2,3-dioxygenase (IDO), vesicular monoamine transporter 2 (VMAT2), dopamine transporter (DAT).
Paper: Inflammatory Depression—Mechanisms and Non-Pharmacological Interventions. Klara Suneson, et al. Int J Mol Sci. 2021 Feb;22(4):1640. PMC7915869, Figure 5
Pathway figure: Crosstalk between the immune and dopaminergic systems
